Causal activity model. Organism: Danio rerio.

1. activity of gaa [mutant phenotype: PMID 31917327]
   part of: glycogen catabolic process [PMID 31917327]

Gene products: gaa

Model: enabled by gaa Drer